Outline of the general mTOR signaling pathway illustrating upstream mTOR activators and downstream mTOR substrates
Host mTORC1 Signaling Regulates Andes Virus Replication. Shannon McNulty, et al. J Virol. 2013 Jan;87(2):912-922. PMC3554081, F1

Outline of the general mTOR signaling pathway illustrating upstream mTOR activators and downstream mTOR substrates. The canonical signaling pathway senses growth factor stimulation at the plasma membrane, leading to the activation of phosphatidylinositol kinase and Akt and inhibition of the TSC1-TSC2 complex. Inhibition of the TSC1-TSC2 complex relieves its GTPase-activating protein (GAP) function, increasing the amount of GTP-bound Rheb in the cell. GTP-bound Rheb, the RagA/B-RagC/D heterodimer, and the ragulator complex(composed of LAMTOR1 [p18, c11orf59], LAMTOR2 [p14, ROBLD3], and LAMTOR3 [MP1, MAPKSP1]) help recruit and activate mTORC1 to the lysosomal membrane. Upon activation, mTORC1 phosphorylates and activates the p70/85 S6 kinases (S6K). Temsirolimus allosterically inhibits mTORC1 activity and reduces mTORC1 substrate phosphorylation. Active S6K phosphorylates ribosomal protein S6, promoting cap-dependent translation. In addition to S6K, mTORC1 also phosphorylates multiple substrates that regulate translation, cell growth, and cell size.
